MNXR151158: di-/tripeptide transporter (hydrophobic (branched-chain amino acid) residues)

Reaction: H(+) [side 1] + ADP [side 1] + DPEP [side 1] + phosphate [side 1] = ATP [side 1] + DPEP [side 2] + H2O [side 1]
Mass and charge balanced. Transport between compartments.

The same reaction in each source database:
- ModelSEED rxn11227 (di-/tripeptide transporter (hydrophobic (branched-chain amino acid) residues); rll_123): H2O [inside] + ATP [inside] + DPEP [outside] = ADP [inside] + Phosphate [inside] + H+ [inside] + DPEP [inside]
